Pathway: protein lipoylation via endogenous pathway
Organism: Ehrlichia ruminantium (strain Welgevonden)

Class: Protein modification

Sub-pathway: protein N(6)-(lipoyl)lysine from octanoyl-[acyl-carrier-protein]
Step 1 of 2: Octanoyltransferase, gene lipB (Erum6360), UniProt Q5HAP4, EC 2.3.1.181
  octanoyl-[ACP] + L-lysyl-[protein] = N(6)-octanoyl-L-lysyl-[protein] + holo-[ACP] + H(+) [RHEA:17665]
  Location: Cytoplasm
  Function: Catalyzes the transfer of endogenously produced octanoic acid from octanoyl-acyl-carrier-protein onto the lipoyl domains of lipoate-dependent enzymes. Lipoyl-ACP can also act as a substrate although octanoyl-ACP is likely to be the physiological substrate.
  Evidence for the pathway: by sequence model
Step 2 of 2: Lipoyl synthase, gene lipA (Erum5290), UniProt Q5HB02, EC 2.8.1.8
  [[Fe-S] cluster scaffold protein carrying a second [4Fe-4S](2+) cluster] + N(6)-octanoyl-L-lysyl-[protein] + 2 oxidized [2Fe-2S]-[ferredoxin] + 2 S-adenosyl-L-methionine + 4 H(+) = [[Fe-S] cluster scaffold protein] + N(6)-[(R)-dihydrolipoyl]-L-lysyl-[protein] + 4 Fe(3+) + 2 hydrogen sulfide + 2 5'-deoxyadenosine + 2 L-methionine + 2 reduced [2Fe-2S]-[ferredoxin] [RHEA:16585]
  Cofactors: [4Fe-4S] cluster
  Location: Cytoplasm
  Function: Catalyzes the radical-mediated insertion of two sulfur atoms into the C-6 and C-8 positions of the octanoyl moiety bound to the lipoyl domains of lipoate-dependent enzymes, thereby converting the octanoylated domains into lipoylated derivatives.
  Evidence for the pathway: by sequence model
